Curated chemical-gene interactions, Comparative Toxicogenomics Database
Organism: Homo sapiens

The compound results in increased expression of mRNA:
- AACS, AAMDC, AARS1, ABCA3, ABCC3, ABHD18, ABR, ABRAXAS1, ACAD11, ACAD9, ACCS, ACP2, ACTA2, ADAMTSL4, ADAP1, ADCK2, ADIRF, ADISSP, ADM2, ADPRS, AGAP6, AGO2, AHR, AIMP2, AK1, AKNA, AKTIP, ALDH3A2, ALDH7A1, ALG3, ALKBH6, ALPG, ALPP, ANKDD1A, ANKRD11, ANKRD30B, ANKRD36B, ANP32AP1, ANXA3, AOC4P, AP1M1, APBB3, ARAF, ARB2A, ARHGAP4, ARHGAP44, ARHGEF19, ARHGEF2, ARHGEF6, ARID3B, ARIH2, ARL16, ARL2, ARPC1B, ARPC3, ASAP3, ASCC2, ASF1B, ASNS, ASTN2-AS1, ASXL2, ATF5, ATF6, ATP6AP1, ATP6AP1L, ATP8B3, ATXN1, ATXN2, AVEN, AXL, B4GALNT1, B4GALT4, B4GALT5, B4GALT7, B4GAT1, BAG3, BAZ2B, BBS2, BBS4, BBX, BCAR3, BCKDK, BEX2, BGN, BLOC1S6, BLVRB, BLZF1, BMS1P1, BPHL, BRAT1, BSCL2, BSDC1, BTBD2, BTNL10P, C14orf93, FIMP1, C19orf33, C2orf69, C5orf15, C6orf136, C6orf47, CACNA1H, CACNB3, CALB2, CAPG, CAPN1, CAPN12, CAPN2, CAPN5, CARHSP1, CARS1, CATSPER2, CBS, CCBE1, CCDC102A, CCDC106, CCDC125, CCDC137, CCDC24, CCDC28A, CCDC92, CCL5, CCM2L, CCND1, CCND3, CCNE2, CCPG1, CCS, CD99L2, CDAN1, CDCP1, CDK19, CDK5RAP3, CDKN1A, XTBD1, XTBD1P1, CDR2L, CEBPB, CELSR3, CEMIP, CENATAC, CENPB, CEP19, CEP70, CEP85, CFAP119, CFAP418, CFD, CFLAR, CHAC1 (PMID 26191083)
- CHD5, CHLSN, CHMP4A, CHRNA5, CHST15, CIMAP1D, CKAP4, CLBA1, CLCN7, CLDN7, CLEC16A, CLIC3, COA8, COL5A2, COL7A1, COMT, COPA, COPB2, COPS7B, COQ5, COX19, CPE, CPSF1, CRCP, CREB1, CRELD2, CRIP1, CRIP2, CROCCP2, CSPG4, CTDSP2, CTHRC1, CTPS1, CTSB, CTSL, CTSO, CTSZ, CUEDC1, CX3CL1, CYP4V2, D2HGDH, DCAF11, DCAKD, DDAH2, DDIT3, DDIT4, DDX51, DENND5B, DENND6B, DEPTOR, DEXI, DGLUCY, DHRS3, DHX32, DIS3L, DMC1, DNAJC10, DNAJC15, DNAJC28, DNAJC9, DNASE2, DOP1B, DTWD2, DUSP19, DUXAP3, DUXAP9, DYNC2I1, E4F1, EBI3, EBP, EBPL, ECH1, ECHDC2, ECHS1, ECI1, EDARADD, EEF1GP5, EFEMP2, EFNA1, EFR3B, EID2B, EIF2AK4, EIF4G3, ELF4, ELP6, EMC1, EMILIN2, EML3, ENKD1, ENO3, EPRS1, ERCC6L2-AS1, EVI5, EVL, EXO5, F3, FAAP100, SIRAL2, FAM120B, FAM131A, FAM153B, FAM174B, FAM27E4, FAM32A, FAM43A, FAM53C, FBXO6, FCGBP, FGF19, FGF9, FGFR3, FKBP11, FKBP14, FKBP2, FKTN, FLAD1, FLNB, FLOT2, FMC1, FN3KRP, FNTB, FOXC1, FOXD1, FOXQ1, FOXRED1, FRAT2, FRMD6-AS1, FRS3, FSTL3, FTH1, FTH1P11, FTH1P2, FTH1P20, FTH1P3, FTH1P8, GABARAPL1, GABPB2, GADD45A, GALNT12, GALNT3, GANAB, GAPVD1, GARRE1, GARS1, GAS2L3, GATA5, GBP4, GCA, GCNT3, GDPD1 (PMID 26191083)
- GFOD2, GFPT1, GGCX, GHITM, GJB2, GJC1, GLG1, GLMP, GLUD1, GMDS, GNL3L, GNPTG, GOLGA2P10, GOLGA8A, GOLIM4, GOT1, GPAT3, GPCPD1, GPD1L, GPR137B, GPT2, GPX8, GRAMD1A, GRIN3B, GSDMB, GSDMD, GSDME, GSE1, GSS, GSTO2, GUCD1, GUSBP1, HACD4, HACL1, HADH, HAGH, HAUS2, HEATR6, HELZ2, HERC5, HERPUD1, HES4, HES6, HEXD, HGS, HIC2, HINT2, HKDC1, HLA-B, HMCES, HMG20B, HNRNPA1P22, HNRNPA1P4, HNRNPA3, HNRNPH3, HOXA5, HOXA9, HOXB2, HOXB8, HOXC9, HPS6, HSCB, HSD17B7, HSD17B7P2, HSP90B1, HSPA1A, HSPA1B, HSPA5, HTRA1, HYKK, HYPK, ICA1L, IDH2, IFI35, IFIH1, IFIT2, IFIT3, IFITM1, IFITM2, IFITM3, IFRD1, IGFBP6, IGIP, IKBKG, IL10RB, IL18, IL20RB, INIP, INPPL1, INTS1, IRAK1, IRF1, IRX4, ISCU, ISG15, ISYNA1, ITGA5, ITGB2, ITGB5, ITPK1-AS1, ITPKA, ITPRIP, ITPRIPL2, KAT2A, KATNIP, KCNG1, KCNH6, KCTD15, KDM1A, KDM4A-AS1, KIAA0408, KIF1A, KIFAP3, KIRREL1, KLHDC2, KLHL28, KLHL35, KLHL42, KLK10, KLK6, KLK7, KREMEN2, KRT18P13, KRT18P28, KRT18P55, KRT18P59, KRT7, LACTB2, LAMA5, LAMC2, LAMC3, LAMP3, LARP6, LCN2, LDLR, LEMD2, LEP, LGALS8, LHPP, LILRB1, LILRB3, LIME1, LINC00114, LINC00957, LINC01018, LINC01160, LINC01205, LLPH, LOXL4, LPAR2 (PMID 26191083)
- LPP, LRFN3, LRP5L, LRRC14, LRRC28, LRRC37BP1, LRRC41, LRRC56, LTO1, MAGT1, MAL2, MAN2B2, MAP3K6, MAP4K2, MARCKS, MARS1, MATN2, MBD4, MBD6, MBTD1, MC1R, MCM8, MCMDC2, MED16, MED29, MEG3, MEGF6, METTL21A, MFNG, MFSD11, MGMT, MICB, MIF4GD, MIGA1, MIR503HG, MIR600HG, MKLN1, MKNK2, MKRN1, MLPH, MOCOS, MORN4, MSRA, MSRB2, MT1A, MT1E, MT1G, MT1IP, MT1P3, MT1X, MTHFD2, MTHFS, MTIF3, MTPAP, MTPN, MUC1, MX1, MXD4, MXRA5, MYDGF, MYL6B, MYLIP, MZF1, N4BP2, NAPRT, NARS1, NAT10, NAT9, NBPF8, NCLN, NCSTN, NDE1, NDUFA6, NDUFAF7, NEMF, NENF, NFAT5, NFE2L1, NFIC, NIBAN1, NIBAN2, NINJ1, NIPSNAP1, NLGN2, NLRX1, NOTCH1, NPEPL1, NPIPB4, NR2F6, NRBP2, NREP, NRP1, NSMCE1, NSUN4, NT5C, NT5DC3, NTSR1, NUBPL, NUPR1, NXN, OAF, OAZ2, OCEL1, OCIAD1, OCIAD2, OGA, OPA3, OR2A9P, OTULIN, OXLD1, OXR1, PAAF1, PABPC1L, PAFAH1B1, PAN2, PARP14, PARP4, PARVA, PATE2, PAXIP1, PAXIP1-DT, PCCB, PCDHB19P, PCK2, PCMTD1, PCOLCE2, PDCD4, PDIA3P1, PDLIM1, PDXK, PEX5, PFKFB4, PGAP2, PGAP3, PHGDH, PHLDA2, PHLDB1, PI4K2B, PIAS4, PIGQ, PIGU, PIGX, PIK3R2, PIP4K2B, PLA2G2D, PLA2G4B, PLAAT4, PLAU, PLAUR, PLCG2 (PMID 26191083)
- PLCH2, PLD3, PLEKHA1, PLEKHB2, PLEKHG1, PLEKHH3, PLIN5, PLK1, PLOD1, PLSCR3, PMM1, PMPCA, PMS2P4, PNPLA7, PNPT1, POFUT1, POLB, POLR2H, POLR3C, POM121C, POM121L8P, POMGNT1, PPFIBP2, PPL, PPM1F, PPOX, PPP1R15A, PPP1R16A, PRDM4, PRNP, PRR14, PRRG4, PRRT2, PRRX2, PRSS3, PRXL2A, PSAP, PTGR2, PTK7, PUF60, PURB, PWWP3A, PYCARD, PYGB, QARS1, QPRT, QRFPR, RAB11FIP3, RAB13, RAB22A, RAB27B, RAB2B, RAB3GAP1, RAB40C, RAB42P1, RAB5A, RAB6B, RAMP2-AS1, RANGAP1, RAP1GAP, RAPGEF1, RASD2, RAX2, RBCK1, RBM12B, RBM14, RBM3, RBM33, RBM5, RBP1, RCOR2, REPIN1, REXO4, RGPD3, RHBDF1, RHBDL2, RILPL1, RIMS3, RINL, RN7SK, RNA18SN4, RNA28SN4, RNA5S9, RNASET2, RNF216, RNF220, RNPEP, RNU1-1, RNU1-3, RNU1-4, RNVU1-18, RNY3, RO60, RPL10AP6, RPL21P68, RPL32P18, RPL7L1, RPS26P55, RPS27P19, RPS2P5, RPS2P55, RPS6KA1, RSU1, RUSF1, RXRB, SAFB, SAMD9, SAMM50, SAT1, SCAP, SCNN1A, SCNN1D, SCRIB, SCYL1, SDHAP1, SDHAP2, SDSL, SEL1L3, SEMA4C, SERPINA3, SERPINB6, SERPINE1, SERPINE2, SERTAD2, SEZ6L2, SF3A3, SGK1, SGSM2, SH3GL1, SHCBP1, SHROOM4, SIGIRR, SIL1, SIPA1, SIPA1L2, SIX5, SLC12A9, SLC15A3, SLC16A12, SLC16A14, SLC16A5, SLC24A1, SLC25A22, SLC25A51, SLC26A6, SLC27A2, SLC27A3, SLC29A4, SLC2A3P1, SLC2A4RG (PMID 26191083)
- SLC2A8, SLC33A2, SLC35E1, SLC35E3, SLC37A4, SLC38A1, SLC39A11, SLC3A2, SLC43A2, SLC44A2, SLC44A4, SLC45A1, SLC47A1, SLC5A8, SLC66A3, SLC67A1, SLC71A3P, SLC75A1, SLC7A1, SLC7A5, SLC7A5P1, SLC8B1, SLC9A1, SLC9A7, SLX4, SLX4IP, SMAD6, SMC6, SMCR5, SMG5, SMIM1, SMIM14, SMIM3, SMIM7, SNAPC1, SNAPC4, SNHG15, SNORC, SNORD11, SNORD3A, SNORD3D, SNRNP35, SNX29P2, SOX18, SPATA20, SPDYE6, SPG7, SPHK2, SPIN1, SPINT2, SPRYD3, SPSB3, SPTLC1, SQSTM1, SRF, SRGAP1, SRI, SRPRB, SRSF5, SSC5D, SSPN, SSTR2, ST3GAL3, STAG3L2, STAG3L3, STAT6, STAU2-AS1, STC2, STING1, STRIP2, STX16, SUGP2, SULT1A1, SUN2, SUSD2, SUSD3, SYAP1, SYCP2, SYNJ2BP, SYT11, TACC1, TACSTD2, TAF15, TAF6L, TAP1, TARBP1, TBC1D20, TBC1D32, TBL1X, TCAF1, TCEA3, TCF25, TDRD1, TEAD2, TEDC1, TEDC2, TFPI, TGFBRAP1, TGOLN2, THAP6, THBS3, THEM6, THNSL2, THY1, TIMELESS, TINF2, TIPARP, TJAP1, TKT, TM7SF3, TMBIM1, TMC6, TMED1, TMED9, TMEM106A, TMEM114, TMEM115, TMEM120A, TMEM135, TMEM17, TMEM175, TMEM187, TMEM191A, TMEM205, TMEM267, CDC50A, TMEM42, TMEM44, TMEM62, TMEM79, TMEM87A, TMEM8B, TMEM9, TMEM91, TNFRSF10B, TNFRSF14, TNFRSF1B, TNFSF15, TNIP1, TOP3A, TOP3B, TOR3A, TP53I13, TPCN2, TRA2A, TRABD, TRAF3IP2, TRAPPC6A, TRIB3, TRIM13 (PMID 26191083)
- TRIM25, TRIM4, TRIM6, TRIM8, TRPC1, TRPM4, TRRAP, TSEN15, TSKU, TSPAN17, TSPAN18, TSPAN31, TSPAN4, TSPAN9, TST, TTF2, TTL, TUBE1, TUBG2, TUBGCP5, TUFT1, TXNDC12, TXNIP, TYK2, TYSND1, UBAC2, UBE2D4, UBE2Q1, UGGT2, UHMK1, UIMC1, ULBP1, UNC119, UNK, UPK3BL1, UPP1, URM1, UROS, USF1, USP49, UTP18, VAMP8, VCAN, VCP, VEGFB, VGLL4, VHL, VPS16, VPS51, VPS9D1-AS1, WARS1, WASH3P, WASHC1, WBP1, WDR18, WDR41, WDR70, WDR72, WDR83, WFDC21P, WFS1, WHR1, XBP1, XRCC2, XXYLT1, XYLT2, YARS1, YIPF3, YJU2, YJU2B, YPEL5, YRDC, ZBTB40, ZBTB45, ZBTB48, ZDHHC14, ZFAND2A, ZFP36, ZFP90, ZHX3, ZMIZ1, ZNF14, ZNF223, ZNF264, ZNF394, ZNF407-AS1, ZNF430, ZNF467, ZNF486, ZNF526, ZNF549, ZNF573, ZNF652, ZNF653, ZNF664, ZNF669, ZNF672, ZNF680, ZNF682, ZNF69, ZNF738, ZNF773, ZNF780B, ZNF786, ZNF839, ZNF860, ZNF876P, ZZEF1 (PMID 26191083)
- MIR34A, PRSS35, TIMP3, TP53, TRIM38 (PMID 23698071)
- LAMA3, SPP1 (PMID 26676548)

The compound results in decreased expression of mRNA:
- AAMP, AATF, ABCC1, ABCD1, ABCE1, ABHD17A, ABHD17AP4, ABHD17AP6, ACAT2, ACIN1, ACP7, ACTG1P4, ADGRG6, ADRB2, ADRM1, AGRN, AKAP12, AKIRIN2, AKT1S1, AKT2, ALCAM, AMDHD2, ANAPC15, ANG, ANKRD1, ANKRD27, ANKRD40, ANLN, ANP32A, ANPEP, ANXA1, AP1G1, AP2A1, AP2B1, AP3S1, AP4E1, AP5S1, API5, APLP2, ARCN1, ARF3, ARHGAP19, ARHGDIA, ARHGEF1, ARSK, ATAD2, ATP2A2, ATP5F1D, ATP6V1C1, ATXN7L3, AURKA, B3GALT6, B4GALT6, BAIAP2, BARX1, BASP1, BCAR1, BCL2L1, BCL7C, BCL9L, BCYRN1, BEGAIN, BIRC2, BLOC1S1, BRI3, BUB1, BUB1B, BZW1P2, C11orf68, C1orf159, C1orf198, C4orf46, CACTIN, CALR, CALU, CAMK2N1, CANT1, CASC3, CBFB, CBX4, CCDC117, CCDC86, CCDC88C, CCDC97, CCDC9B, CCN2, CCNF, CCNG1, CCNJL, CCNK, CCT8P1, CD68, CDC25A, CDC25B, CDC34, CDC42BPB, CDC42P2, CDKN3, CEND1, CENPT, CENPW, CERS2, CHCHD10, CHMP1A, CHORDC1, CHRAC1, CHTF18, CIC, CITED4, CLDN1, CLINT1, CLIP2, CLN3, CLPTM1, CLUH, CMTM6, CNOT3, CNPPD1, CNTROB, COMTD1, COPZ1, CORO1C, CORO6, COTL1, COX16, COX7B, COXFA4L3, CPXM1, CRABP2, CRTC2, CSF1, CSRNP1, CST3, CSTB, CTDNEP1, CTNNAL1, CTSA, CYB5D1, CYP1B1, CYP24A1, CYSTM1, DACT2, DAXX, DCAF13, DCAF15, DCAF7, DDAH1, DDX21, DDX39A, DDX39B (PMID 26191083)
- DDX3X, DENND4B, DESI1, DESI2, DGCR2, DHCR7, DISP2, DKK1, DLG4, DNAJB1, DNAJC2, DOHH, DPH3, DPP9, DPYSL3, DPYSL4, DRAP1, DUSP14, DUSP5, DVL1, DYNC2I2, DYRK1B, E2F1, E2F5, EFTUD2, EGR1, EHD2, EIF4B, EIF4BP7, EIF4EBP2, ELMOD1, ELOVL2, EMP1, ENC1, ENY2, EPAS1, EPHA2, EPHB4, ERCC6L, ERF, ESRRA, EVA1B, F2RL1, FABP5P2, FABP5P1, FAM120AOS, FAM162A, FAM174C, FAM219A, FAM222A, RUMY4, TSLIG3A, FBRS, FBXL16, FDFT1, FEZ2, FGFRL1, FIGNL1, FJX1, FKBP1A, FKBP1C, FLII, FOSL1, FOXC2, FOXF2, FOXM1, FUCA2, FURIN, FXR2, G3BP1, GADD45GIP1, GAL, GALK1, GALNT10, GAPDHP23, GARIN5A, GATA2, GATAD2B, GBF1, GDE1, GDI1, GEM, GGA2, GIPC1, GIT1, GLRX2, GMNN, GNA11, GNAI2, GNAQ, GNB2, GNG11, GNG5, GNPNAT1, GOT2, GPAA1, GPRIN1, GRINA, GRPEL1, GRWD1, GTF2F1, GTF3C1, GYG1, H1-10, H2AX, H2BC12, H3-3B, HAS3, HAT1, HBE1, HBEGF, HCFC1R1, HDGF, HEATR3, HEATR5B, HECA, HINT3, HMGA1, HMGA1P8, HMGB3, HMGCR, HMGCS1, HMOX2, HMX2, HNRNPC, HNRNPCL3, HNRNPH1, HNRNPUL1, HPCAL4, HS1BP3, HSP90AB1, HUWE1, HYOU1, ICAM1, ICMT, ID1, ID2, ID3, IDI1, IFFO2, IFRD2, IGBP1, IGF2BP2, IGF2BP3, IGFBP2, IGFBP4, INF2, INHBB, INO80E, INPP4B (PMID 26191083)
- INPP5A, INTS13, INTS15, IPO4, IPO5, IPO7P2, IPO9, IQGAP1, ISG20, ITGA2, ITPRID2, JOSD2, JUN, JUND, KAT6A, KHSRP, KIF20A, KIF3B, KIF4A, KIF5B, KLF4, KMT2A, KPNA1, KPNA3, KPNA6, KRR1, KRT23, KRT80, KRT8P45, KRT8P47, KRT8P9, L1CAM, LDLR, LENG8, LGALSL, LHFPL6, LIMA1, LIN7C, LINC01278, LMF2, LRFN4, LSM7, LTAP1, LUC7L3, LY6E, LYPLA2, MAGEB6B, MAN1A1, MAP1S, MAP2K2, MAP3K11, MAP3K14, MAPK3, MAPRE2, MAPRE3, MARCKSL1, MAZ, MBOAT7, MCOLN3, MCRIP1, MCRIP2, METRN, METTL9, MEX3D, MGAT4B, MGRN1, MICAL2, MIR100HG, MIR1228, MIR130A, MIS18A, MIX23, MLF1, MLF2, MLST8, MOSMO, MPP1, MPRIP, MPV17L, MRPL1, MRPL12, MRPL2, MRPL21, MRPL38, MRPL48, MRPS2, MRPS23, MRPS27, MRTFA, MSANTD3, MSMO1, MSN, MSX2, MTA1, MTAP, MTDH, MTLN, MTMR12, MTND5P10, MYBBP1A, MYO1B, MYOF, MYPN, NAA50, NABP1, NABP2, NACA4P, NACC1, NAT14, NCAPD2, NCAPG2, NCEH1, NCKAP1, NUCLEOLIN, NDUFAF4, NDUFAF6, NEK2, NEXN, NFIX, NFKB2, NFKBIB, NFYC, NKX6-2, NMB, NMU, NOC2L, NOMO1, NOP14, NOSIP, NPAS2, NPEPPS, NPM1P28, NPM1P34, NPM1P46, NR2F1, NRROS, NT5DC2, NUDT21, NUP153, NUP188, NUP210, NUP98, ODF2, OGDH, OGFR, OGFRL1, OR51B4, OS9, OSTM1, PA2G4 (PMID 26191083)
- PABPC1, PABPC1P4, PABPN1, PACS1, PCBP2P2, PCGF1, PCNX3, PDP1, PDSS1, PEBP1, PEPD, PEX14, PFKM, PHF1, PHF5A, PHTF2, PIAS3, PICALM, PITPNC1, PITPNM1, PKM, PKMYT1, PLAAT1, PLBD2, PLCD3, PLEK2, PLPBP, PLPPR2, PLXNB2, PNPLA2, POLD1, POLE, POLR1H, POMGNT2, POMZP3, POTEF, POTEKP, POTEM, PPAT, PPIAP33, PPP1R10, PPP1R14B, PPP1R14BP2, PPP2R1A, PPP6R1, PPTC7, PRADC1, PRAG1, PRCC, PRKAR1B, PRPF19, PRR13P3, PRR13P5, PRRC2A, PSD, PSMG1, PTMA, PTMS, PTTG3P, PWWP2B, PXN, PYCR2, RAB1B, RAB5C, RABEP1, RAC3, RAD23A, RANBP1, RAVER1, RAVER2, RBM24, RBM42, RBMX2, RBP7, RDH10, RDX, RECQL4, RELA, RELB, RELL2, RNASEK, RNF182, RNF19B, RNF214, RNF216P1, RNF26, RNF40, RNPS1, RNU4ATAC, RNU6-1, RNU6-15P, RNY1, RNY4, RPA3, RPL19P12, RPL21P14, RPL21P45, RPL21P69, RPL21P87, RPL23, RPL23AP44, RPL23AP61, RPL23AP87, RPL26P16, RPL26P30, RPL26P33, RPL26P6, RPL29P15, RPL29P6, RPL31P17, RPL31P4, RPL31P49, RPL32P11, RPL34, RPL35P1, RPL36, RPL36A, RPL36AP8, RPL36P14, RPL36P5, RPL39P20, RPL6P10, RPL7, RPL7P23, RPL7P32, RPL7P59, RPL7P9, RPP25, RPPH1, RPS10P11, RPS10P13, RPS13P8, RPS15AP11, RPS23P8, RPS26, RPS26P15, RPS26P31, RPS26P35, RPS26P47, RPS26P50, RPS26P53, RPS26P54, RPS26P8, RPS27P1, RPS27P29, RPS27P7, RPS28, RPS29P14, RPS29P16, RPS29P9 (PMID 26191083)
- RPS3AP44, RPS6KA4, RPS7P10, RPS8P10, RPUSD1, RRAGD, RRAS2, RRM2, RRP1B, RRP9, RRS1, RTN4, SAMD1, SAMD4B, SAP30, SAPCD2, SBNO1, SBNO2, SCPEP1, SDCBP, SDF4, SELENOK, SELENON, SEPTIN3, SETD1A, SETD9, SF3A2, SF3B4, SFN, SFPQ, SFRP1, SFXN1, SGTA, SH2B3, SH3BGRL3, SHB, SHISA5, SHOC2, SLC19A1, SLC1A5, SLC20A1, SLC25A46, SLC29A1, SLC35A4, SLC35B2, SLC35G1, SLC38A10, SLC39A10, SLC39A9, SLC4A2, SLC5A6, SLCO4A1, SLU7, SMARCB1, SMARCC1, SMC3, SMG7, SMIM13, SMS, SMTN, SND1, SNHG5, SNHG9, SNORA50C, SNORA61, SNORD114-1, SNORD25, SNORD32A, SNORD36A, SNORD80, SNRNP40, SNRPGP10, SNX5, SNX5P1, SNX8, SOX4, SOX9, SP3, SPAG5, SPC25, SPHK1, SPINDOC, SPRY2, SPRY4, SPTBN1, SQLE, SRRM1P1, SRSF3, SSBP1, ST13P18, ST13P4, STARD10, STARD7, STAT3, STIM1, STIP1, STK11, STK35, STX1A, SUMO2P6, SUPT16H, SUPT5H, SUPT6H, SURF4, SYDE1, TAF1D, TAF2, TAGLN2, TAOK2, TBC1D10B, TBX2, TCF3, TECR, TEX30, TFRC, THOC6, THRAP3, TICAM2, TIMM9, TIPIN, TJP1, TLE5, TLK2, TLNRD1, TM9SF3, TMED10, TMEM109, TMEM132A, TMEM158, TMEM184B, FAABTP, TMEM248, TMEM54, TMEM63B, TMSB15A, TNFAIP1, TNFRSF1A, TNFRSF21, TNRC6A, TOP2B, TOR4A, TP53, TP53RK, TPM3P9, TPX2, TRIM27, TRIM28, TRIM47, TRIO, TRIP12 (PMID 26191083)
- TRIR, TRMT6, TSC22D2, TSC22D4, TSPAN13, TSPAN15, TSPAN7, TTK, TUBAP2, TUBB4A, TUBBP2, TUFM, TWNK, TXNDC11, TXNRD1, TYMSOS, UAP1L1, UBA1, UBALD1, UBASH3B, UBE2C, UBE2V1P2, UBE2Z, UBP1, UBR4, UBR7, UBTD1, UCA1, UCHL3, UCP2, UFM1, UQCRB, USF2, USP5, UTP14A, VAMP2, VASP, VAT1, VDAC1, VEGFC, VPS18, VPS4A, VPS72, WAPL, WASF2, WASHC5, WBP11, WDR43, WDR62, WDR76, WDR77, WNT7B, WWTR1, XAB2, XRCC3, XRCC5, XYLB, YEATS4, YTHDF2, YTHDF3, YWHAE, YWHAG, ZBTB8OSP2, ZCCHC12, ZCCHC9, ZDHHC12, ZDHHC18, ZFP36L2, ZNF324, ZNF444, ZNF503, ZNF512, ZNF579, ZNF580, ZNF679, ZNF681, ZNHIT2, ZNRD2 (PMID 26191083)
- BLM, BRCA2, CCNA2, CCNE2, DEPDC1, FAM111B, H2BC3, RAD51, RPA2, UHRF1, XRCC2 (PMID 23698071)
- BMF (PMID 25321483)
- MMP15 (PMID 26676548)
- MYC (PMID 25982114)
- SOX2 (PMID 24736545)

The compound affects the expression of mRNA:
- ADORA2B, ALDOC, APOE, ARID5B, CHPF, CIRBP, CKB, EIF6, GDF15, IFI6, INSIG1, KITLG, KLHL24, LPIN1, MT2A, MYEOV, NT5E, OLMALINC, PDK3, RGS2, SNORA12, SRXN1, TMEM238, TNFRSF12A, TOX2, WDR54 (PMID 26191083)

The compound results in decreased activity of protein:
- EP300, HDAC2, HDAC3, HDAC6, HDAC8 (PMID 26718586)

The compound results in decreased expression of protein:
- CCNA2, CCNE2 (PMID 23698071)

The compound results in increased expression of protein:
- CDKN1A (PMID 23698071)

The compound results in decreased phosphorylation of protein:
- H2AX (PMID 23698071)

The compound results in increased ubiquitination of protein:
- NABP2 (PMID 26170237)

The compound results in decreased acetylation of protein:
- PARP1 (PMID 27064363)

Interactions in context:
- the compound inhibits the reaction [Glucose results in increased expression of ACTA2 protein] (PMID 26045780)
- the compound inhibits the reaction [selenomethylselenocysteine metabolite results in increased expression of BMF mRNA] (PMID 25321483)
- the compound inhibits the reaction [Glucose results in decreased expression of CDH1 protein] (PMID 26045780)
- the compound inhibits the reaction [Tetrachlorodibenzodioxin results in increased expression of CYP1A1 mRNA] (PMID 34403729)
- the compound inhibits the reaction [EGF protein results in increased expression of MMP9 protein] (PMID 27087131)
- the compound inhibits the reaction [Glucose results in increased expression of FN1 protein] (PMID 26045780)
- the compound inhibits the reaction [Etoposide results in increased acetylation of NABP2 protein] (PMID 26170237)
- the compound inhibits the reaction [TNF protein results in increased acetylation of RELA protein] (PMID 33515544)
- the compound inhibits the reaction [Glucose results in increased phosphorylation of SMAD3 protein] (PMID 26045780)
- the compound inhibits the reaction [Glucose results in increased expression of TGFB1 protein] (PMID 26045780)

Effects on cell and tissue processes:
- the compound promotes the reaction [Cisplatin results in increased apoptotic process], in Skin, Cell Line, Tumor (PMID 23698071)
- the compound promotes the reaction [Etoposide results in increased apoptotic process], in Bone and Bones, Cell Line, Tumor (PMID 26170237)
- [the compound results in increased cellular response to ionizing radiation] which results in increased cell death, in Lung, Cell Line, Tumor (PMID 24746574)
- [the compound results in increased mitotic G2 DNA damage checkpoint signaling] which results in decreased cell death, in Lung, Cell Line, Tumor (PMID 24746574)
- the compound results in decreased cell migration, in Liver, Cell Line, Tumor (PMID 26676548)
- the compound promotes the reaction [Camptothecin results in decreased cell population proliferation], in Bone and Bones, Cell Line, Tumor (PMID 26170237)
- the compound promotes the reaction [Doxorubicin results in decreased cell population proliferation], in Bone and Bones, Cell Line, Tumor (PMID 26170237)
- the compound promotes the reaction [Etoposide results in decreased cell population proliferation], in Bone and Bones, Cell Line, Tumor (PMID 26170237)
- the compound results in decreased cell population proliferation, in Skin, Cell Line, Tumor (PMID 20534345, 23698071)
- the compound results in decreased cell population proliferation, in Lung, Cell Line, Tumor (PMID 20534345)
- the compound results in decreased cell population proliferation, in Lung, Tumor Cells, Cultured (PMID 26603525)
- the compound results in decreased cell population proliferation, in Blood, Tumor Cells, Cultured (PMID 26603525)
- the compound results in increased cellular response to ionizing radiation, in Lung, Cell Line, Tumor (PMID 24746574)
- [the compound results in increased cellular response to ionizing radiation] which affects the phosphorylation of CHEK1 protein, in Lung, Cell Line, Tumor (PMID 24746574)
- the compound results in increased cellular senescence, in Skin, Cell Line, Tumor (PMID 23698071)
- the compound results in increased double-strand break repair via nonhomologous end joining, in K562 Cells (PMID 27064363)
- the compound inhibits the reaction [Glucose results in increased epithelial to mesenchymal transition], in Peritoneum, Epithelial Cells, Cell Line (PMID 26045780)
- the compound inhibits the reaction [TNF protein results in increased histone H3 acetylation], in Dermis, Fibroblasts, Cell Line (PMID 33515544)
- the compound results in decreased histone H3 acetylation, in Neurons, Cell Line, Tumor (PMID 25972164)
- the compound results in decreased histone H3 acetylation, in Skin, Cell Line, Tumor (PMID 23698071)
- the compound results in decreased histone H3 acetylation, in Peritoneum, Epithelial Cells, Cell Line (PMID 26045780)
- the compound results in increased histone H3-K14 acetylation, in Pancreas, Cell Line, Tumor (PMID 25325435)
- EP300 mutant form inhibits the reaction [the compound results in increased histone H3-K14 acetylation], in Pancreas, Cell Line, Tumor (PMID 25325435)
- the compound results in increased histone H3-K18 acetylation, in Pancreas, Cell Line, Tumor (PMID 25325435)
- EP300 mutant form inhibits the reaction [the compound results in increased histone H3-K18 acetylation], in Pancreas, Cell Line, Tumor (PMID 25325435)
- the compound results in increased histone H3-K23 acetylation, in Pancreas, Cell Line, Tumor (PMID 25325435)
- the compound inhibits the reaction [1-(4-(furo(2,3-b)quinolin-4-ylamino)phenyl)ethanone results in increased histone H3-K4 trimethylation], in Stomach, Cell Line, Tumor (PMID 33246054)
- the compound results in increased histone H3-K9 acetylation, in Pancreas, Cell Line, Tumor (PMID 25325435)
- EP300 mutant form inhibits the reaction [the compound results in increased histone H3-K9 acetylation], in Pancreas, Cell Line, Tumor (PMID 25325435)
- the compound results in increased histone H4-K5 acetylation, in Pancreas, Cell Line, Tumor (PMID 25325435)
- the compound results in increased histone H4-K8 acetylation, in Pancreas, Cell Line, Tumor (PMID 25325435)
- the compound results in increased negative regulation of mitotic cell cycle, in Skin, Cell Line, Tumor (PMID 20534345, 23698071)
- the compound results in increased negative regulation of mitotic cell cycle, in Kidney, Cell Line (PMID 26008221)
- sodium arsenite inhibits the reaction [the compound results in increased negative regulation of mitotic cell cycle], in Kidney, Cell Line (PMID 26008221)
- the compound results in decreased viral life cycle, in Lung, Cell Line, Tumor (PMID 26711748)

Compound: 4-(4-((5-(4,5-dimethyl-2-nitrophenyl)-2-furanyl)methylene)-4,5-dihydro-3-methyl-5-oxo-1H-pyrazol-1-yl)benzoic acid (MeSH C584509)
